Relations of Homo sapiens VASH1-AS1 in Comparative Toxicogenomics Database, through Pathway Commons

VASH1-AS1 is affected by 17beta-estradiol [PMID 31614463]; CH-223191 [PMID 28655636]; acrylamide [PMID 32763439].